RHEA:10896: limonin-D-ring-lactonase

Enzyme classification: EC 3.1.1.36, limonin-D-ring-lactonase
Equation: limonin + 2 H2O = limonoate + 2 H(+)
Left side:
- limonin: CHEBI:16226; formula C26H30O8, charge 0; SMILES CC1(C)O[C@H]2CC(=O)OC[C@]23[C@H]2CC[C@@]4(C)[C@H](c5ccoc5)OC(=O)[C@H]5O[C@]54[C@]2(C)C(=O)C[C@@H]13
- 2 x H2O [water]: CHEBI:15377; formula H2O, charge 0; SMILES O
Right side:
- limonoate [limonoate(2−)]: CHEBI:57763; formula C26H32O10, charge -2; SMILES CC1(C)O[C@@H](CC(=O)[O-])[C@]2(CO)[C@H]3CC[C@@](C)([C@@H](O)c4ccoc4)[C@@]4(O[C@@H]4C(=O)[O-])[C@]3(C)C(=O)C[C@@H]12
- 2 x H(+) [hydron]: CHEBI:15378; formula H, charge 1; SMILES [H+]
Reaction SMILES (left to right): [H][C@]12CC[C@@]3(C)[C@H](C4=COC=C4)OC(=O)[C@H]4O[C@]43[C@]1(C)C(=O)C[C@@]1([H])C(C)(C)O[C@@]3([H])CC(=O)OC[C@@]213.[H]O[H].[H]O[H]>>[H][C@]12CC[C@@](C)([C@@H](O)C3=COC=C3)[C@@]3(O[C@@H]3C(=O)[O-])[C@]1(C)C(=O)C[C@@]1([H])C(C)(C)O[C@@]([H])(CC(=O)[O-])[C@]21CO.[H+].[H+]
Status: approved, chemically balanced.
Gene Ontology function: GO:0050055 limonin-D-ring-lactonase activity
Cross-references: MetaCyc LIMONIN-D-RING-LACTONASE-RXN; KEGG R03624
Comment: Published in: Maier, V.P., Hasegawa, S. and Hera, E. Limonin D-ring-lactone hydrolase. A new enzyme from Citrus seeds. Phytochemistry 8 (1969) 405–407.
